Text mining of the figure suggests these Homo sapiens genes: TIGAR, CAV1, PFKFB3

Caption: Metabolic reprogramming in cancer cells. Lactate transport is crucial in the crossed-regulation of metabolism between cancer-associated fibroblasts (CAFs) and cancer cells. In the fibroblasts close to carcinoma cells, ROS, HIF-1α, and NF-κB induce glycolysis, downregulating CAV1 and upregulating MCT4, which results in increased lactate secretion in CAFs. Conversely, TIGAR overexpression in carcinoma cells alters their metabolic state, increasing the pentose phosphate pathway (PPP). Lactate released from CAFs is taken by cancer cells via MCT1 and converted to pyruvate, which can enter the TCA cycle. These cancer cells have high mitochondrial OXPHOS and low glycolysis, which is associated with high proliferation and low apoptosis rates, resulting in increased tumor growth.
Paper: Fructose 2,6-Bisphosphate in Cancer Cell Metabolism. Ramon Bartrons, et al. Front Oncol. 2018;8:331. PMC6131595, F5
Pathway figure: Metabolic reprogramming in cancer cells
